EC 1.11.1.21: catalase peroxidase

Reaction catalysed:
- H2O2 + AH2 = A + 2 H2O
- 2 H2O2 = O2 + 2 H2O
Comments:
- Differs from EC 1.11.1.7, peroxidase, in having a relatively high catalase (EC 1.11.1.6) activity with H2O2 as donor, releasing O2; both activities use the same heme active site.
- In Mycobacterium tuberculosis it is responsible for activation of the commonly used antitubercular drug, isoniazid.
Class: Oxidoreductases (EC 1.-.-.-) > Acting on a peroxide as acceptor (EC 1.11.-.-) > Peroxidases (EC 1.11.1.-)
Rhea reactions: 2 H2O2 = O2 + 2 H2O (RHEA:20309); AH2 + H2O2 = A + 2 H2O (RHEA:30275)
Cofactors recorded on its proteins: heme b (342)

Swiss-Prot proteins (342 in 312 organisms):
- Acaryochloris marina (strain MBIC 11017): katG (B0C4G1)
- Acidiphilium cryptum (strain JF-5): katG (A5FZM1)
- Acidobacterium capsulatum (strain ATCC 51196 / DSM 11244 / BCRC 80197 / JCM 7670 / NBRC 15755 / NCIMB 13165 / 161): katG (C1F960)
- Acinetobacter baumannii (strain AB0057): katG (B7I4D5)
- Acinetobacter baumannii (strain AB307-0294): katG (B7H0U3)
- Acinetobacter baumannii (strain ACICU): katG (B2I352)
- Acinetobacter baumannii (strain ATCC 17978 / DSM 105126 / CIP 53.77 / LMG 1025 / NCDC KC755 / 5377): katG (A3M1S3)
- Acinetobacter baumannii (strain AYE): katG (B0V4K1)
- Aeromonas salmonicida (strain A449): katG (A4SS04)
- Agrobacterium fabrum (strain C58 / ATCC 33970) (Agrobacterium tumefaciens (strain C58)): katG (Q7CVH1)
- Agrobacterium tumefaciens: katG (Q9R708)
- Aliarcobacter butzleri (strain RM4018) (Arcobacter butzleri): katG (A8EV24)
- Alkalilimnicola ehrlichii (strain ATCC BAA-1101 / DSM 17681 / MLHE-1): katG (Q0A8G6)
- Alkaliphilus metalliredigens (strain QYMF): katG1 (A6TNI2), katG2 (A6TV07)
- Alteromonas mediterranea (strain DSM 17117 / CIP 110805 / LMG 28347 / Deep ecotype): katG (B4RW28)
- Archaeoglobus fulgidus (strain ATCC 49558 / DSM 4304 / JCM 9628 / NBRC 100126 / VC-16): katG (O28050)
- Aspergillus clavatus (strain ATCC 1007 / CBS 513.65 / DSM 816 / NCTC 3887 / NRRL 1 / QM 1276 / 107): katG (A1C8R3)
- Aspergillus fischeri (strain ATCC 1020 / DSM 3700 / CBS 544.65 / FGSC A1164 / JCM 1740 / NRRL 181 / WB 181) (Neosartorya fischeri): katG (A1DAL6)
- Aspergillus fumigatus (strain ATCC MYA-4609 / CBS 101355 / FGSC A1100 / Af293) (Neosartorya fumigata): katG (Q7Z7W6)
- Aspergillus fumigatus (strain CBS 144.89 / FGSC A1163 / CEA10) (Neosartorya fumigata): katG (B0YAK0)
- Aspergillus nidulans (strain FGSC A4 / ATCC 38163 / CBS 112.46 / NRRL 194 / M139) (Emericella nidulans): katG (Q96VT4)
- Aspergillus niger (strain ATCC MYA-4892 / CBS 513.88 / FGSC A1513): katG (A2Q7T1)
- Aspergillus oryzae (strain ATCC 42149 / RIB 40) (Yellow koji mold): katG (Q2TW34)
- Aspergillus terreus (strain NIH 2624 / FGSC A1156): katG (Q0CD12)
- Azoarcus olearius: katG (A1K9V0)
- Azorhizobium caulinodans (strain ATCC 43989 / DSM 5975 / JCM 20966 / LMG 6465 / NBRC 14845 / NCIMB 13405 / ORS 571): katG (A8IHK8)
- Beijerinckia indica subsp. indica (strain ATCC 9039 / DSM 1715 / NCIMB 8712): katG (B2II34)
- Blumeria hordei (Barley powdery mildew) (Blumeria graminis f. sp. hordei): katG (Q8X1N3)
- Bordetella avium (strain 197N): katG (Q2KTI4)
- Bradyrhizobium diazoefficiens (strain JCM 10833 / BCRC 13528 / IAM 13628 / NBRC 14792 / USDA 110): katG (Q89WB4)
- Bradyrhizobium sp. (strain BTAi1 / ATCC BAA-1182): katG (A5EQ55)
- Bradyrhizobium sp. (strain ORS 278): katG (A4YNR8)
- Burkholderia ambifaria (strain ATCC BAA-244 / DSM 16087 / CCUG 44356 / LMG 19182 / AMMD) (Burkholderia cepacia (strain AMMD)): katG1 (Q0BI48), katG2 (Q0B385)
- Burkholderia ambifaria (strain MC40-6): katG1 (B1YTH4), katG2 (B1Z5M2)
- Burkholderia cenocepacia (strain ATCC BAA-245 / DSM 16553 / LMG 16656 / NCTC 13227 / J2315 / CF5610) (Burkholderia cepacia (strain J2315)): katG1 (B4EE21), katG2 (Q4F6N6)
- Burkholderia cenocepacia (strain HI2424): katG1 (A0K4Q2), katG2 (A0B2Q6)
- Burkholderia cepacia (Pseudomonas cepacia): katG (Q9AP06)
- Burkholderia lata (strain ATCC 17760 / DSM 23089 / LMG 22485 / NCIMB 9086 / R18194 / 383): katG (Q39JF1)
- Burkholderia mallei (strain ATCC 23344): katG (Q62H74)
- Burkholderia mallei (strain NCTC 10229): katG (A2S5D5)
- Burkholderia mallei (strain NCTC 10247): katG (A3MPB8)
- Burkholderia mallei (strain SAVP1): katG (A1V0A6)
- Burkholderia multivorans (strain ATCC 17616 / 249): katG (A9AGE5)
- Burkholderia orbicola (strain AU 1054): katG1 (Q1BYZ9), katG2 (Q1BQP0)
- Burkholderia orbicola (strain MC0-3): katG1 (B1JVZ2), katG2 (B1K6I9)
- Burkholderia pseudomallei (strain 1106a): katG (A3NZ22)
- Burkholderia pseudomallei (strain 1710b): katG (Q3JNW6)
- Burkholderia pseudomallei (strain 668): katG (A3NDB2)
- Burkholderia pseudomallei (strain K96243): katG (Q939D2)
- Burkholderia thailandensis (strain ATCC 700388 / DSM 13276 / CCUG 48851 / CIP 106301 / E264): katG (Q2SZ20)
- Burkholderia vietnamiensis (strain G4 / LMG 22486) (Burkholderia cepacia (strain R1808)): katG1 (A4JBP6), katG2 (A4JPG0)
- Caulobacter sp. (strain K31): katG (B0SX45)
- Caulobacter vibrioides (strain ATCC 19089 / CIP 103742 / CB 15) (Caulobacter crescentus): katG (O31066)
- Cellvibrio japonicus (strain Ueda107) (Pseudomonas fluorescens subsp. cellulosa): katG1 (B3PC77), katG2 (B3PEP6)
- Cereibacter sphaeroides (strain ATCC 17025 / ATH 2.4.3) (Rhodobacter sphaeroides): katG (A4WXS6)
- Chaetomium globosum (strain ATCC 6205 / CBS 148.51 / DSM 1962 / NBRC 6347 / NRRL 1970) (Soil fungus): katG (Q2H7U1)
- Chelativorans sp. (strain BNC1): katG (Q11KP9)
- Chlorobium chlorochromatii (strain CaD3): katG (Q3ATL6)
- Chlorobium limicola (strain DSM 245 / NBRC 103803 / 6330): katG (B3EEA0)
- Chlorobium phaeobacteroides (strain BS1): katG (B3EKE9)
- Chlorobium phaeobacteroides (strain DSM 266 / SMG 266 / 2430): katG (A1BEI1)
- Christiangramia forsetii (strain DSM 17595 / CGMCC 1.15422 / KT0803) (Gramella forsetii): katG (A0LZM9)
- Chromohalobacter israelensis (strain ATCC BAA-138 / DSM 3043 / CIP 106854 / NCIMB 13768 / 1H11) (Chromohalobacter salexigens): katG (Q1R185)
- Citrobacter koseri (strain ATCC BAA-895 / CDC 4225-83 / SGSC4696): katG (A8AKX8)
- Clostridium botulinum (strain Alaska E43 / Type E3): katG (B2V515)
- Clostridium botulinum (strain Eklund 17B / Type B): katG (B2TJE9)
- Colwellia psychrerythraea (strain 34H / ATCC BAA-681) (Vibrio psychroerythus): katG (Q486C8)
- Cronobacter sakazakii (strain ATCC BAA-894) (Enterobacter sakazakii): katG (A7MJS4)
- Cupriavidus metallidurans (strain ATCC 43123 / DSM 2839 / NBRC 102507 / CH34) (Ralstonia metallidurans): katG (Q1LC96)
- Cupriavidus necator (strain ATCC 17699 / DSM 428 / KCTC 22496 / NCIMB 10442 / H16 / Stanier 337) (Ralstonia eutropha): katG (Q0K815)
- Cupriavidus pinatubonensis (strain JMP 134 / LMG 1197) (Cupriavidus necator (strain JMP 134)): katG1 (Q471D2), katG2 (Q470S7)
- Dechloromonas aromatica (strain RCB): katG (Q479B7)
- Desulfatibacillum aliphaticivorans: katG (B8FDS1)
- Desulfitobacterium hafniense (strain Y51): katG (Q24YU1)
- Desulfosudis oleivorans (strain DSM 6200 / JCM 39069 / Hxd3) (Desulfococcus oleovorans): katG (A9A0F0)
- Dinoroseobacter shibae (strain DSM 16493 / NCIMB 14021 / DFL 12): katG (A8LTG4)
- Ectopseudomonas mendocina (strain ymp) (Pseudomonas mendocina): katG (A4XZ62)
- Edwardsiella tarda: katG (Q4G4B1)
- Enterobacter sp. (strain 638): katG (A4WG57)
- Erwinia tasmaniensis (strain DSM 17950 / CFBP 7177 / CIP 109463 / NCPPB 4357 / Et1/99): katG (B2VFG0)
- Erythrobacter litoralis (strain HTCC2594): katG (Q2N806)
- Escherichia coli: katG (P0C8F0)
- Escherichia coli (strain ATCC 8739 / DSM 1576 / NBRC 3972 / NCIMB 8545 / WDCM 00012 / Crooks): katG (B1IVD5)
- Escherichia coli (strain K12 / DH10B): katG (B1XBA8)
- Escherichia coli (strain K12): katG (P13029)
- Escherichia coli (strain SMS-3-5 / SECEC): katG (B1LNQ3)
- Escherichia coli (strain UTI89 / UPEC): katG (Q1R3X0)
- Escherichia coli O139:H28 (strain E24377A / ETEC): katG (A7ZUG1)
- Escherichia coli O157:H7: katG1 (Q7A978), katG2 (Q7BSW8)
- Escherichia coli O1:K1 / APEC: katG (A1AIC1)
- Escherichia coli O6:H1 (strain CFT073 / ATCC 700928 / UPEC): katG (Q8FBA9)
- Escherichia coli O6:K15:H31 (strain 536 / UPEC): katG (Q0TAB7)
- Escherichia coli O9:H4 (strain HS): katG (A8A750)
- Flavobacterium johnsoniae (strain ATCC 17061 / DSM 2064 / JCM 8514 / BCRC 14874 / CCUG 350202 / NBRC 14942 / NCIMB 11054 / UW101) (Cytophaga johnsonae): katG (A5FD11)
- Flavobacterium psychrophilum (strain ATCC 49511 / DSM 21280 / CIP 103535 / JIP02/86): katG (A6H0C4)
- Francisella philomiragia subsp. philomiragia (strain ATCC 25017 / CCUG 19701 / FSC 153 / O#319-036): katG (B0TYQ6)
- Francisella tularensis subsp. holarctica (strain FTNF002-00 / FTA): katG (A7NDL0)
- Francisella tularensis subsp. holarctica (strain LVS): katG (Q2A298)
- Francisella tularensis subsp. holarctica (strain OSU18): katG (Q0BKW5)
- Francisella tularensis subsp. mediasiatica (strain FSC147): katG (B2SDI5)
- Francisella tularensis subsp. novicida (strain ATCC 15482 / CCUG 33449 / U112): katG (A0Q5L1)
- Francisella tularensis subsp. tularensis (strain FSC 198): katG (Q14IA9)
- Francisella tularensis subsp. tularensis (strain SCHU S4 / Schu 4): katG (Q5NGV7)
- Francisella tularensis subsp. tularensis (strain WY96-3418): katG (A4IZ86)
- Frankia casuarinae (strain DSM 45818 / CECT 9043 / HFP020203 / CcI3): katG (Q2JBP8)
- Geobacillus kaustophilus (strain HTA426): katG (Q5KZ91)
- Geobacillus stearothermophilus (Bacillus stearothermophilus): katG (P14412)
- Geobacillus thermodenitrificans (strain NG80-2): katG (A4INM5)
- Geobacter sp. (strain M21): katG (C6DYB7)
- Geobacter sulfurreducens (strain ATCC 51573 / DSM 12127 / PCA): katG (Q74BE1)
- Gillisella ampelina (strain ATCC BAA-846 / DSM 112012 / S4) (Agrobacterium vitis): katG (B9K0G2)
- Gloeobacter violaceus (strain ATCC 29082 / PCC 7421): katG (Q7NGW6)
- Granulibacter bethesdensis (strain ATCC BAA-1260 / CGDNIH1): katG (Q0BRH7)
- Hahella chejuensis (strain KCTC 2396): katG (Q2SHA6)
- Halalkalibacterium halodurans (strain ATCC BAA-125 / DSM 18197 / FERM 7344 / JCM 9153 / C-125) (Bacillus halodurans): katG (Q9KEE6)
- Haloarcula marismortui (strain ATCC 43049 / DSM 3752 / JCM 8966 / VKM B-1809) (Halobacterium marismortui): katG1 (Q5V0S5), katG2 (O59651)
- Halobacterium salinarum (strain ATCC 29341 / DSM 671 / R1): katG (B0R9V8)
- Halobacterium salinarum (strain ATCC 700922 / JCM 11081 / NRC-1) (Halobacterium halobium): katG (O73955)
- Halorhodospira halophila (strain DSM 244 / SL1) (Ectothiorhodospira halophila (strain DSM 244 / SL1)): katG (A1WUH1)
- Herbaspirillum seropedicae: katG (A2RPW9)
- Herbaspirillum seropedicae (strain SmR1): katG (D8INT8)
- Hyphomonas neptunium (strain ATCC 15444): katG (Q0C0D1)
- Idiomarina loihiensis (strain ATCC BAA-735 / DSM 15497 / L2-TR): katG1 (Q5QXC3), katG2 (Q5QWH3)
- Jannaschia sp. (strain CCS1): katG (Q28S09)
- Janthinobacterium sp. (strain Marseille) (Minibacterium massiliensis): katG (A6SY97)
- Klebsiella pneumoniae subsp. pneumoniae (strain ATCC 700721 / MGH 78578): katG (A6T9H9)
- Koribacter versatilis (strain Ellin345): katG (Q1IRZ2)
- Legionella pneumophila: katG1 (Q9ZGM4), katG2 (Q9WXB9)
- Legionella pneumophila (strain Corby): katG1 (A5IF70), katG2 (A5IA67)
- Legionella pneumophila (strain Lens): katG1 (Q5WU58), katG2 (Q5WZY1)
- Legionella pneumophila (strain Paris): katG1 (Q5X2D9), katG2 (Q5X8J8)
- Legionella pneumophila subsp. pneumophila (strain Philadelphia 1 / ATCC 33152 / DSM 7513): katG1 (Q5ZSX7), katG2 (Q5ZZ17)
- Leptospira biflexa serovar Patoc (strain Patoc 1 / ATCC 23582 / Paris): katG (B0SLJ6)
- Leptospira biflexa serovar Patoc (strain Patoc 1 / Ames): katG (B0SD19)
- Leptothrix cholodnii (strain ATCC 51168 / LMG 8142 / SP-6) (Leptothrix discophora (strain SP-6)): katG (B1Y7V8)
- Maricaulis maris (strain MCS10) (Caulobacter maris): katG (Q0AL71)
- Maridesulfovibrio salexigens (strain ATCC 14822 / DSM 2638 / NCIMB 8403 / VKM B-1763) (Desulfovibrio salexigens): katG (C6C1T6)
- Marinobacter nauticus (strain ATCC 700491 / DSM 11845 / VT8) (Marinobacter aquaeolei): katG (A1TZH9)
- Marinomonas sp. (strain MWYL1): katG (A6VVN4)
- Mesorhizobium japonicum (strain LMG 29417 / CECT 9101 / MAFF 303099) (Mesorhizobium loti (strain MAFF 303099)): katG (Q987S0)
- Methanoregula boonei (strain DSM 21154 / JCM 14090 / 6A8): katG (A7I6W6)
- Methanosarcina acetivorans (strain ATCC 35395 / DSM 2834 / JCM 12185 / C2A): katG (Q8TS34)
- Methanospirillum hungatei JF-1 (strain ATCC 27890 / DSM 864 / NBRC 100397 / JF-1): katG (Q2FSF4)
- Methylacidiphilum infernorum (isolate V4) (Methylokorus infernorum (strain V4)): katG (B3E099)
- Methylibium petroleiphilum (strain ATCC BAA-1232 / LMG 22953 / PM1): katG (A2SMA4)
- Methylobacterium radiotolerans (strain ATCC 27329 / DSM 1819 / JCM 2831 / NBRC 15690 / NCIMB 10815 / 0-1): katG (B1M869)
- Mycobacterium avium (strain 104): katG (A0QGA4)
- Mycobacterium bovis (strain ATCC BAA-935 / AF2122/97): katG (P46817)
- Mycobacterium bovis (strain BCG / Pasteur 1173P2): katG (A1KJX3)
- Mycobacterium bovis (strain BCG / Tokyo 172 / ATCC 35737 / TMC 1019): katG (C1API8)
- Mycobacterium intracellulare: katG (Q04657)
- Mycobacterium marinum (strain ATCC BAA-535 / M): katG (B2HE73)
- Mycobacterium sp. (strain JLS): katG (A3Q016)
- Mycobacterium sp. (strain KMS): katG (A1UGG4)
- Mycobacterium sp. (strain MCS): katG (Q1B8J4)
- Mycobacterium tuberculosis (strain ATCC 25177 / H37Ra): katG (A5U3S7)
- Mycobacterium tuberculosis (strain ATCC 25618 / H37Rv): katG (P9WIE5)
- Mycobacterium tuberculosis (strain ATCC 35801 / TMC 107 / Erdman): katG (H8F3Q9)
- Mycobacterium tuberculosis (strain CDC 1551 / Oshkosh): katG (P9WIE4)
- Mycobacterium ulcerans (strain Agy99): katG (A0PQH6)
- Mycobacteroides abscessus (strain ATCC 19977 / DSM 44196 / CCUG 20993 / CIP 104536 / JCM 13569 / NCTC 13031 / TMC 1543 / L948) (Mycobacterium abscessus): katG (B1MBD0)
- Mycolicibacterium austroafricanum (Mycobacterium austroafricanum): katG (Q9R2E9)
- Mycolicibacterium fortuitum (Mycobacterium fortuitum): katG1 (O08404), katG2 (O08405)
- Mycolicibacterium gilvum (strain PYR-GCK) (Mycobacterium gilvum (strain PYR-GCK)): katG (A4TA35)
- Mycolicibacterium paratuberculosis (strain ATCC BAA-968 / K-10) (Mycobacterium paratuberculosis): katG (Q73ZD5)
- Mycolicibacterium smegmatis (Mycobacterium smegmatis): katG (P0C580)
- Mycolicibacterium smegmatis (strain ATCC 700084 / mc(2)155) (Mycobacterium smegmatis): katG1 (A0R609), katG2 (A0QXX7), katG3 (A0QYP1)
- Mycolicibacterium vanbaalenii (strain DSM 7251 / JCM 13017 / BCRC 16820 / KCTC 9966 / NRRL B-24157 / PYR-1) (Mycobacterium vanbaalenii): katG1 (A1TA09), katG2 (A1T9D9)
- Mycosarcoma maydis (Corn smut fungus) (Ustilago maydis): katG (Q4P914)
- Natronomonas pharaonis (strain ATCC 35678 / DSM 2160 / CIP 103997 / JCM 8858 / NBRC 14720 / NCIMB 2260 / Gabara) (Halobacterium pharaonis): katG (Q3IQZ9)
- Neurospora crassa (strain ATCC 24698 / 74-OR23-1A / CBS 708.71 / DSM 1257 / FGSC 987): katG (Q8X182)
- Nitrobacter hamburgensis (strain DSM 10229 / NCIMB 13809 / X14): katG (Q1QS58)
- Nitrobacter winogradskyi (strain ATCC 25391 / DSM 10237 / CIP 104748 / NCIMB 11846 / Nb-255): katG (Q3SWP3)
- Nocardia farcinica (strain IFM 10152): katG (Q5YVJ4)
- Nocardioides sp. (strain ATCC BAA-499 / JS614): katG (A1SF13)
- Novosphingobium aromaticivorans (strain ATCC 700278 / DSM 12444 / CCUG 56034 / CIP 105152 / NBRC 16084 / F199): katG (Q2G479)
- Paraburkholderia phytofirmans (strain DSM 17436 / LMG 22146 / PsJN) (Burkholderia phytofirmans): katG (B2T4H0)
- Paraburkholderia xenovorans (strain LB400): katG (Q13US7)
- Paracidovorax citrulli (strain AAC00-1) (Acidovorax citrulli): katG (A1TRV8)
- Paracoccus denitrificans (strain Pd 1222): katG (A1B4Z0)
- Parafrankia sp. (strain EAN1pec): katG (A8LBC6)
- Parastagonospora nodorum (strain SN15 / ATCC MYA-4574 / FGSC 10173) (Glume blotch fungus) (Phaeosphaeria nodorum): katG (Q0U324)
- Parvibaculum lavamentivorans (strain DS-1 / DSM 13023 / NCIMB 13966): katG (A7HT94)
- Pectobacterium atrosepticum (strain SCRI 1043 / ATCC BAA-672) (Erwinia carotovora subsp. atroseptica): katG (Q6D5X9)
- Pectobacterium carotovorum subsp. carotovorum (strain PC1): katG (C6DK50)
- Pelobacter propionicus (strain DSM 2379 / NBRC 103807 / OttBd1): katG (A1ANT3)
- Pelodictyon phaeoclathratiforme (strain DSM 5477 / BU-1): katG (B4SAT7)
- Persephonella marina (strain DSM 14350 / EX-H1): katG (C0QQ02)
- Phenylobacterium zucineum (strain HLK1): katG (B4R8U3)
- Picosynechococcus sp. (strain ATCC 27264 / PCC 7002 / PR-6) (Agmenellum quadruplicatum): katG (B1XK45)
- Podospora anserina (strain S / ATCC MYA-4624 / DSM 980 / FGSC 10383) (Pleurage anserina): katG (B2ASU5)
- Polaromonas sp. (strain JS666 / ATCC BAA-500): katG (Q12FQ6)
- Polynucleobacter asymbioticus (strain DSM 18221 / CIP 109841 / QLW-P1DMWA-1) (Polynucleobacter necessarius subsp. asymbioticus): katG (A4T0J1)
- Prosthecochloris aestuarii (strain DSM 271 / SK 413): katG (B4S3B3)
- Pseudoalteromonas atlantica (strain T6c / ATCC BAA-1087): katG (Q15UE5)
- Pseudomonas entomophila (strain DSM 28517 / CCUG 61470 / CECT 7985 / L48): katG (Q1IAY6)
- Pseudomonas fluorescens (strain ATCC BAA-477 / NRRL B-23932 / Pf-5): katG (Q4KD86)
- Pseudomonas fluorescens (strain Pf0-1): katG (Q3KE62)
- Pseudomonas putida (strain ATCC 47054 / DSM 6125 / CFBP 8728 / NCIMB 11950 / KT2440): katG (Q88GQ0)
- Pseudomonas putida (strain ATCC 700007 / DSM 6899 / JCM 31910 / BCRC 17059 / LMG 24140 / F1): katG (A5W241)
- Pseudomonas putida (strain GB-1): katG (B0KNK9)
- Pseudomonas putida (strain W619): katG (B1J7Q1)
- Pseudomonas savastanoi pv. phaseolicola (strain 1448A / Race 6) (Pseudomonas syringae pv. phaseolicola (strain 1448A / Race 6)): katG (Q48E42)
- Pseudomonas syringae pv. syringae (strain B728a): katG (Q4ZNN4)
- Pseudomonas syringae pv. tomato (strain ATCC BAA-871 / DC3000): katG (Q87WL6)
- Pseudothermotoga lettingae (strain ATCC BAA-301 / DSM 14385 / NBRC 107922 / TMO) (Thermotoga lettingae): katG (A8F6I7)
- Psychromonas ingrahamii (strain DSM 17664 / CCUG 51855 / 37): katG (A1SWM1)
- Pyrenophora tritici-repentis (strain Pt-1C-BFP) (Wheat tan spot fungus) (Drechslera tritici-repentis): katG (B2WH84)
- Pyricularia oryzae (strain 70-15 / ATCC MYA-4617 / FGSC 8958) (Rice blast fungus) (Magnaporthe oryzae): katG1 (A4R5S9), KATG2 (A4QUT2)
- Ralstonia nicotianae (strain ATCC BAA-1114 / GMI1000) (Ralstonia solanacearum): katG (Q8Y1B4)
- Ralstonia pickettii (strain 12J): katG (B2UBU5)
- Rhizobium etli (strain ATCC 51251 / DSM 11541 / JCM 21823 / NBRC 15573 / CFN 42): katG (Q2JZT8)
- Rhizobium etli (strain CIAT 652): katG (B3Q4F9)
- Rhizobium johnstonii (strain DSM 114642 / LMG 32736 / 3841) (Rhizobium leguminosarum bv. viciae): katG (Q1M498)
- Rhizobium leguminosarum bv. phaseoli: katG (Q8RJZ6)
- Rhizobium meliloti (strain 1021) (Ensifer meliloti) (Sinorhizobium meliloti): katG (Q92XG8)
- Rhizobium rhizogenes (strain K84 / ATCC BAA-868) (Agrobacterium radiobacter): katG (B9JKI5)
- Rhodobacter capsulatus (Rhodopseudomonas capsulata): katG (P37743)
- Rhodococcus erythropolis (strain PR4 / NBRC 100887): katG (C0ZSW0)
- Rhodococcus jostii (strain RHA1): katG (Q0S5Y0)
- Rhodococcus opacus (strain B4): katG (C1AV76)
- Rhodopirellula baltica (strain DSM 10527 / NCIMB 13988 / SH1): katG (Q7UUW9)
- Rhodopseudomonas palustris (strain ATCC BAA-98 / CGA009): katG (Q6NCP1)
- Rhodopseudomonas palustris (strain BisA53): katG (Q07V22)
- Rhodopseudomonas palustris (strain BisB18): katG (Q21CF0)
- Rhodopseudomonas palustris (strain BisB5): katG (Q13EM6)
- Rhodopseudomonas palustris (strain HaA2): katG (Q2J2I9)
- Rhodopseudomonas palustris (strain TIE-1): katG (B3QAA7)
- Roseobacter denitrificans (strain ATCC 33942 / OCh 114) (Erythrobacter sp. (strain OCh 114)) (Roseobacter denitrificans): katG (Q167Q3)
- Ruegeria pomeroyi (strain ATCC 700808 / DSM 15171 / DSS-3) (Silicibacter pomeroyi): katG (Q5LLG6)
- Ruegeria sp. (strain TM1040) (Silicibacter sp.): katG (Q1GCU3)
- Saccharophagus degradans (strain 2-40 / ATCC 43961 / DSM 17024): katG (Q21DT6)
- Saccharopolyspora erythraea (strain ATCC 11635 / DSM 40517 / JCM 4748 / NBRC 13426 / NCIMB 8594 / NRRL 2338): katG (A4FIR1)
- Salinibacter ruber (strain DSM 13855 / M31): katG (Q2RZX7)
- Salinispora arenicola (strain CNS-205): katG (A8M0L5)
- Salinispora tropica (strain ATCC BAA-916 / DSM 44818 / JCM 13857 / NBRC 105044 / CNB-440): katG (A4X6K7)
- Salmonella arizonae (strain ATCC BAA-731 / CDC346-86 / RSK2980): katG (A9MI19)
- Salmonella choleraesuis (strain SC-B67): katG (Q57HA8)
- Salmonella heidelberg (strain SL476): katG (B4TCP6)
- Salmonella newport (strain SL254): katG (B4T0V5)
- Salmonella paratyphi A (strain AKU_12601): katG (B5BJM5)
- Salmonella paratyphi A (strain ATCC 9150 / SARB42): katG (Q5PK60)
- Salmonella paratyphi B (strain ATCC BAA-1250 / SPB7): katG (A9N0F0)
- Salmonella schwarzengrund (strain CVM19633): katG (B4TQG7)
- Salmonella typhi: katG (Q8Z303)
- Salmonella typhimurium (strain LT2 / SGSC1412 / ATCC 700720): katG (P17750)
- Serratia proteamaculans (strain 568): katG (A8GGQ0)
- Shewanella amazonensis (strain ATCC BAA-1098 / SB2B): katG1 (A1SAR6), katG2 (A1S3J7)
- Shewanella baltica (strain OS155 / ATCC BAA-1091): katG (A3D0Y7)
- Shewanella baltica (strain OS185): katG (A6WS27)
- Shewanella baltica (strain OS195): katG (A9L1H8)
- Shewanella denitrificans (strain OS217 / ATCC BAA-1090 / DSM 15013): katG (Q12PF6)
- Shewanella frigidimarina (strain NCIMB 400): katG1 (Q082Q2), katG2 (Q07YF5)
- Shewanella halifaxensis (strain HAW-EB4): katG (B0TRN5)
- Shewanella loihica (strain ATCC BAA-1088 / PV-4): katG (A3QAT3)
- Shewanella oneidensis (strain ATCC 700550 / JCM 31522 / CIP 106686 / LMG 19005 / NCIMB 14063 / MR-1): katG1 (Q8E981), katG2 (Q8EIV5)
- Shewanella putrefaciens (strain CN-32 / ATCC BAA-453): katG (A4Y2G4)
- Shewanella sp. (strain ANA-3): katG1 (A0KRY0), katG2 (A0L153)
- Shewanella sp. (strain MR-4): katG1 (Q0HNH6), katG2 (Q0HES2)
- Shewanella sp. (strain MR-7): katG1 (Q0HQB2), katG2 (Q0HZ78)
- Shewanella sp. (strain W3-18-1): katG (A1REM5)
- Shewanella woodyi (strain ATCC 51908 / MS32): katG (B1KFI8)
- Shigella boydii serotype 18 (strain CDC 3083-94 / BS512): katG (B2TWE0)
- Shigella boydii serotype 4 (strain Sb227): katG (Q31U45)
- Shigella flexneri: katG (Q83IT3)
- Shigella flexneri serotype 5b (strain 8401): katG (Q0SY48)
- Shigella sonnei (strain Ss046): katG (Q3YV31)
- Sinorhizobium fredii (strain NBRC 101917 / NGR234): katG (Q6W102)
- Sinorhizobium medicae (strain WSM419) (Ensifer medicae): katG (A6UKC3)
- Solibacter usitatus (strain Ellin6076): katG (Q02A20)
- Sphingopyxis alaskensis (strain DSM 13593 / LMG 18877 / RB2256) (Sphingomonas alaskensis): katG (Q1GR67)
- Streptomyces ambofaciens: katG (A0ACX8)
- Streptomyces coelicolor (strain ATCC BAA-471 / A3(2) / M145): katG (Q9RJH9)
- Streptomyces griseus subsp. griseus (strain JCM 4626 / CBS 651.72 / NBRC 13350 / KCC S-0626 / ISP 5235): katG (B1W5Q9)
- Streptomyces reticuli: katG (O87864)
- Stutzerimonas stutzeri (strain A1501) (Pseudomonas stutzeri): katG (A4VK13)
- Symbiobacterium thermophilum (strain DSM 24528 / JCM 14929 / IAM 14863 / T): katG (Q67LP5)
- Synechococcus elongatus (strain ATCC 33912 / PCC 7942 / FACHB-805) (Anacystis nidulans R2): katG (Q31MN3)
- Synechococcus sp. (strain ATCC 27144 / PCC 6301 / SAUG 1402/1) (Anacystis nidulans): katG (Q5MZ99)
- Synechococcus sp. (strain CC9605): katG (Q3AN75)
- Synechococcus sp. (strain RCC307): katG (A5GTX8)
- Synechococcus sp. (strain WH7803): katG (A5GJV3)
- Synechocystis sp. (strain ATCC 27184 / PCC 6803 / Kazusa): katG (P73911)
- Syntrophotalea carbinolica (strain DSM 2380 / NBRC 103641 / GraBd1) (Pelobacter carbinolicus): katG (Q3A5D3)
- Talaromyces marneffei (Penicillium marneffei): katG (Q8NJN2)
- Thioalkalivibrio sulfidiphilus (strain HL-EbGR7): katG (B8GPM6)
- Trichlorobacter lovleyi (strain ATCC BAA-1151 / DSM 17278 / SZ) (Geobacter lovleyi): katG (B3EBB7)
- Vibrio campbellii (strain ATCC BAA-1116): katG (A7MZ01)
- Vibrio cholerae serotype O1 (strain ATCC 39315 / El Tor Inaba N16961): katG (Q9KRS6)
- Vibrio cholerae serotype O1 (strain ATCC 39541 / Classical Ogawa 395 / O395): katG (A5F7X7)
- Vibrio cholerae serotype O1 (strain M66-2): katG (C3LMN9)
- Vibrio parahaemolyticus serotype O3:K6 (strain RIMD 2210633): katG1 (Q87J02), katG2 (Q87I38)
- Vibrio vulnificus (strain CMCP6): katG (Q8D951)
- Vibrio vulnificus (strain YJ016): katG (Q7MLC1)
- Xanthomonas campestris pv. campestris (strain 8004): katG (Q4US88)
- Xanthomonas campestris pv. campestris (strain ATCC 33913 / DSM 3586 / NCPPB 528 / LMG 568 / P 25): katG (Q8PBB7)
- Xanthomonas campestris pv. campestris (strain B100): katG (B0RXD3)
- Xanthomonas citri pv. citri (strain 306): katG (Q8PMX4)
- Xanthomonas euvesicatoria pv. vesicatoria (strain 85-10) (Xanthomonas campestris pv. vesicatoria): katG (Q3BVY2)
- Xylella fastidiosa (strain 9a5c): katG (Q9PBB2)
- Xylella fastidiosa (strain M12): katG (B0U3C6)
- Xylella fastidiosa (strain M23): katG (B2I5Z2)
- Xylella fastidiosa (strain Temecula1 / ATCC 700964): katG (Q87C18)
- Yersinia pestis: katG (Q9X6B0)
- Yersinia pestis (strain Pestoides F): katG (A4TQ37)
- Yersinia pestis bv. Antiqua (strain Angola): katG (A9R0X4)
- Yersinia pestis bv. Antiqua (strain Antiqua): katG (Q1C435)
- Yersinia pestis bv. Antiqua (strain Nepal516): katG (Q1CLM4)
- Yersinia pseudotuberculosis serotype I (strain IP32953): katG (Q66E82)
- Yersinia pseudotuberculosis serotype IB (strain PB1/+): katG (B2K5B9)
- Yersinia pseudotuberculosis serotype O:1b (strain IP 31758): katG (A7FLT3)
- Yersinia pseudotuberculosis serotype O:3 (strain YPIII): katG (B1JJB5)
